NRF2 in Bone Metabolism – Friend or Foe?
The Role of NRF2 in Bone Metabolism – Friend or Foe?. Jie Han, et al. Front Endocrinol (Lausanne). 2022;13:813057. PMC8906930, F1

Mechanistic illustration of cellular NRF2 regulatory mode. Under basal unstressed conditions, NRF2 is degraded by Keap1-CUL3-mediated ubiquitination in the cytoplasm and by GSK-3β-CUL1-mediated ubiquitination in the nucleus. Under oxidative stress conditions, cysteine residues of Keap1 are modified by electrophiles or ROS, resulting in Keap1 deactivation and inhibition of the cytoplasmic ubiquitination of NRF2, which is subsequently translocated into the nucleus. The PI3K-Akt signaling pathway inhibits the nuclear degradation of NRF2 by regulating GSK-3β phosphorylation. NRF2 activation resulted in increased expression of phase II detoxifying enzymes and antioxidant enzymes, which act downstream of NRF2 in order to maintain cellular redox homeostasis.

Candidate Homo sapiens genes, from OCR of the figure and alias matching: CUL3, KEAP1, RBX1, MAL, ADA, CAT, HMOX1
Candidate Mus musculus genes, from OCR of the figure and alias matching: Cul3, Keap1, Rbx1, Mal, Ada, 106821731, Cat, Hmox1
